lead nitrate
Rattus norvegicus, Comparative Toxicogenomics Database, MeSH C017461

Lead nitrate results in decreased expression of mRNA:
- Akap3, Arrdc5, Azin2, C2h1orf56, Cdyl, Cox8c, Crisp2, Cst8, Fabp9, Fhl1, Garin1b, Ggnbp1, Gsg1, Hmgb4, Hspa2, Iqcf1, Iqcf5, Ldhc, Lrrc46, Lypd4, Marchf11, Mroh2b, Odf1, Oxct2a, Paqr5, Prm1, Prm3, Ribc2, Smcp, Spata18, Spata20, Spata21, Spata6, Spetex2b, Spetex2d, Spetex2f, Tekt2, Tekt4, Tmod1, Tnp1, Tnp2, Tppp2, Tssk2, Tssk3, Tuba8, Tulp2, Znrf4 (PMID 21628963)
- mt-Co1, mt-Co2, mt-Co3 (PMID 23315276)
- Cyp7a1, Nr0b2, Nr1h3 (PMID 15475176)
- Ncam1 (PMID 24987671)

Lead nitrate results in increased expression of mRNA:
- Cyp1a1, Cyp2c11, Cyp2j3, Cyp4a1, Cyp4f4, Hmox1, Myh7, Nppb, Nqo1 (PMID 23391631)
- Cyp51, Fdft1, Fdps, Hmgcr, Il1b, Srebf2, Tnf (PMID 15475176)
- Gfap, Hspa2, Hspa9 (PMID 24987671)
- Grin2c (PMID 23358146)

Lead nitrate results in increased expression of protein:
- Cyp1a1, Myh7 (PMID 23391631)
- Egfl8, Ftl1 (PMID 19332663)
- Gfap, Hspa9 (PMID 24987671)
- Sqstm1 (PMID 27762461)

Lead nitrate results in decreased activity of protein:
- Cat (PMID 23315276)
- G6pd (PMID 28557068)
- Sod1 (PMID 24987671)

Lead nitrate results in increased phosphorylation of protein:
- Eif4ebp1, Mtor, Rps6kb1 (PMID 27762461)

Lead nitrate affects the metabolism of protein:
- Cryaa, Cryab (PMID 21139692)

Lead nitrate results in decreased expression of protein:
- Myh6 (PMID 23391631)
- Ncam1 (PMID 24987671)

Lead nitrate results in increased activity of protein:
- Casp3 (PMID 24505050)

Lead nitrate results in decreased secretion of protein:
- Gh1 (PMID 12022635)

Interactions in context:
- puerarin inhibits the reaction [lead nitrate results in increased activity of CASP3 protein] (PMID 24505050)
- Ashwagandha inhibits the reaction [lead nitrate results in decreased activity of CAT protein] (PMID 24987671)
- puerarin inhibits the reaction [lead nitrate results in decreased activity of CAT protein] (PMID 23315276)
- puerarin inhibits the reaction [lead nitrate results in decreased expression of COX1 mRNA] (PMID 23315276)
- puerarin inhibits the reaction [lead nitrate results in decreased expression of COX2 mRNA] (PMID 23315276)
- puerarin inhibits the reaction [lead nitrate results in decreased expression of COX3 mRNA] (PMID 23315276)
- lead nitrate inhibits the reaction [2-amino-1-methyl-6-phenylimidazo(4,5-b)pyridine results in increased expression of CYP1A1 protein] (PMID 8902619)
- lead nitrate inhibits the reaction [2-amino-3-methyl-9H-pyrido(2,3-b)indole results in increased expression of CYP1A1 mRNA] (PMID 8902619)
- lead nitrate inhibits the reaction [2-amino-3-methyl-9H-pyrido(2,3-b)indole results in increased expression of CYP1A1 protein] (PMID 8902619)
- lead nitrate inhibits the reaction [2-methoxy-4-aminoazobenzene results in increased expression of CYP1A1 protein] (PMID 8902619)
- lead nitrate inhibits the reaction [Benzo(a)pyrene results in increased expression of CYP1A1 protein] (PMID 8902619)
- lead nitrate inhibits the reaction [beta-Naphthoflavone results in increased expression of CYP1A1 protein] (PMID 8902619)
- lead nitrate inhibits the reaction [Methylcholanthrene results in increased expression of CYP1A1 protein] (PMID 8902619)
- Resveratrol inhibits the reaction [lead nitrate results in increased expression of CYP1A1 mRNA] (PMID 23391631)
- lead nitrate inhibits the reaction [2-amino-1-methyl-6-phenylimidazo(4,5-b)pyridine results in increased expression of CYP1A2 mRNA] (PMID 8902619)
- lead nitrate inhibits the reaction [2-amino-1-methyl-6-phenylimidazo(4,5-b)pyridine results in increased expression of CYP1A2 protein] (PMID 8902619)
- lead nitrate inhibits the reaction [2-amino-3-methyl-9H-pyrido(2,3-b)indole results in increased expression of CYP1A2 mRNA] (PMID 8902619)
- lead nitrate inhibits the reaction [2-amino-3-methyl-9H-pyrido(2,3-b)indole results in increased expression of CYP1A2 protein] (PMID 8902619)
- lead nitrate inhibits the reaction [2-methoxy-4-aminoazobenzene results in increased expression of CYP1A2 mRNA] (PMID 8902619)
- lead nitrate inhibits the reaction [2-methoxy-4-aminoazobenzene results in increased expression of CYP1A2 protein] (PMID 8902619)
- lead nitrate inhibits the reaction [Benzo(a)pyrene results in increased expression of CYP1A2 protein] (PMID 8902619)
- lead nitrate inhibits the reaction [beta-Naphthoflavone results in increased expression of CYP1A2 protein] (PMID 8902619)
- lead nitrate inhibits the reaction [Methylcholanthrene results in increased expression of CYP1A2 protein] (PMID 8902619)
- lead nitrate results in decreased expression of and results in decreased activity of CYP1A2 protein (PMID 8902619)
- puerarin inhibits the reaction [lead nitrate results in increased phosphorylation of EIF4EBP1 protein] (PMID 27762461)
- Ashwagandha inhibits the reaction [lead nitrate results in increased expression of GFAP mRNA] (PMID 24987671)
- Ashwagandha inhibits the reaction [lead nitrate results in increased expression of GFAP protein] (PMID 24987671)
- lead nitrate inhibits the reaction [GHRH protein results in increased expression of GH1 protein] (PMID 12022635)
- Ashwagandha inhibits the reaction [lead nitrate results in increased expression of HSPA2 mRNA] (PMID 24987671)
- Ashwagandha inhibits the reaction [lead nitrate results in increased expression of HSPA9 mRNA] (PMID 24987671)
- Ashwagandha inhibits the reaction [lead nitrate results in increased expression of HSPA9 protein] (PMID 24987671)
- puerarin inhibits the reaction [lead nitrate results in increased phosphorylation of MTOR protein] (PMID 27762461)
- Resveratrol inhibits the reaction [lead nitrate results in increased expression of MYH7 mRNA] (PMID 23391631)
- Ashwagandha inhibits the reaction [lead nitrate results in decreased expression of NCAM1 mRNA] (PMID 24987671)
- Ashwagandha inhibits the reaction [lead nitrate results in decreased expression of NCAM1 protein] (PMID 24987671)
- puerarin inhibits the reaction [lead nitrate results in increased phosphorylation of RPS6KB1 protein] (PMID 27762461)
- Ashwagandha inhibits the reaction [lead nitrate results in decreased activity of SOD1 protein] (PMID 24987671)
- puerarin inhibits the reaction [lead nitrate results in increased expression of SQSTM1 protein] (PMID 27762461)

Effects on cell and tissue processes:
- lead nitrate results in increased autophagosome, in Kidney Tubules, Proximal, Cells, Cultured (PMID 27762461)
- puerarin inhibits the reaction [lead nitrate results in increased autophagosome], in Kidney Tubules, Proximal, Cells, Cultured (PMID 27762461)
- lead nitrate results in increased cholesterol biosynthetic process, in Liver (PMID 16705668)
- lead nitrate affects glutathione metabolic process, in Kidney Tubules, Proximal, Cells, Cultured (PMID 24505050)
- lead nitrate affects glutathione metabolic process, in Kidney (PMID 23315276)
- [lead nitrate affects glutathione metabolic process] which results in decreased abundance of Glutathione, in Kidney Tubules, Proximal, Cells, Cultured (PMID 24505050)
- [lead nitrate affects glutathione metabolic process] which results in decreased abundance of Glutathione, in Kidney (PMID 23315276)
- puerarin inhibits the reaction [lead nitrate affects glutathione metabolic process], in Kidney Tubules, Proximal, Cells, Cultured (PMID 24505050)
- puerarin inhibits the reaction [lead nitrate affects glutathione metabolic process], in Kidney (PMID 23315276)
- puerarin inhibits the reaction [[lead nitrate affects glutathione metabolic process] which results in decreased abundance of Glutathione], in Kidney Tubules, Proximal, Cells, Cultured (PMID 24505050)
- puerarin inhibits the reaction [[lead nitrate affects glutathione metabolic process] which results in decreased abundance of Glutathione], in Kidney (PMID 23315276)
- Ashwagandha inhibits the reaction [lead nitrate results in increased lipid oxidation], in Kidney (PMID 24987671)
- Ashwagandha inhibits the reaction [lead nitrate results in increased lipid oxidation], in Liver (PMID 24987671)
- Ashwagandha inhibits the reaction [lead nitrate results in increased lipid oxidation], in Hippocampus (PMID 24987671)
- Ashwagandha inhibits the reaction [lead nitrate results in increased lipid oxidation], in Hypothalamus (PMID 24987671)
- Ashwagandha inhibits the reaction [lead nitrate results in increased lipid oxidation], in Neocortex (PMID 24987671)
- lead nitrate results in increased lipid oxidation, in Kidney (PMID 23315276, 24987671)
- lead nitrate results in increased lipid oxidation, in Liver (PMID 24987671)
- lead nitrate results in increased lipid oxidation, in Hippocampus (PMID 24987671)
- lead nitrate results in increased lipid oxidation, in Hypothalamus (PMID 24987671)
- lead nitrate results in increased lipid oxidation, in Neocortex (PMID 24987671)
- lead nitrate results in increased lipid oxidation, in Kidney Tubules, Proximal, Cells, Cultured (PMID 24505050)
- [lead nitrate results in increased lipid oxidation] which results in increased abundance of Malondialdehyde, in Kidney Tubules, Proximal, Cells, Cultured (PMID 24505050)
- [lead nitrate results in increased lipid oxidation] which results in increased abundance of Malondialdehyde, in Kidney (PMID 23315276)
- puerarin inhibits the reaction [lead nitrate results in increased lipid oxidation], in Kidney Tubules, Proximal, Cells, Cultured (PMID 24505050)
- puerarin inhibits the reaction [lead nitrate results in increased lipid oxidation], in Kidney (PMID 23315276)
- puerarin inhibits the reaction [[lead nitrate results in increased lipid oxidation] which results in increased abundance of Malondialdehyde], in Kidney Tubules, Proximal, Cells, Cultured (PMID 24505050)
- puerarin inhibits the reaction [[lead nitrate results in increased lipid oxidation] which results in increased abundance of Malondialdehyde], in Kidney (PMID 23315276)
- lead nitrate results in increased positive regulation of apoptotic process, in Kidney Tubules, Proximal, Cells, Cultured (PMID 24505050)
- puerarin inhibits the reaction [lead nitrate results in increased positive regulation of apoptotic process], in Kidney Tubules, Proximal, Cells, Cultured (PMID 24505050)
- Ashwagandha inhibits the reaction [lead nitrate results in increased positive regulation of cell death], in Neuroglia, Cell Line, Tumor (PMID 24987671)
- lead nitrate results in increased positive regulation of cell death, in Neuroglia, Cell Line, Tumor (PMID 24987671)
- lead nitrate results in decreased positive regulation of glutathione peroxidase activity, in Kidney Tubules, Proximal, Cells, Cultured (PMID 24505050)
- lead nitrate results in decreased positive regulation of glutathione peroxidase activity, in Kidney (PMID 23315276)
- puerarin inhibits the reaction [lead nitrate results in decreased positive regulation of glutathione peroxidase activity], in Kidney Tubules, Proximal, Cells, Cultured (PMID 24505050)
- puerarin inhibits the reaction [lead nitrate results in decreased positive regulation of glutathione peroxidase activity], in Kidney (PMID 23315276)
- lead nitrate results in decreased positive regulation of mitochondrial membrane potential, in Kidney Tubules, Proximal, Cells, Cultured (PMID 24505050)
- puerarin inhibits the reaction [lead nitrate results in decreased positive regulation of mitochondrial membrane potential], in Kidney Tubules, Proximal, Cells, Cultured (PMID 24505050)
- lead nitrate results in increased positive regulation of reactive oxygen species biosynthetic process, in Kidney Tubules, Proximal, Cells, Cultured (PMID 24505050)
- puerarin inhibits the reaction [lead nitrate results in increased positive regulation of reactive oxygen species biosynthetic process], in Kidney Tubules, Proximal, Cells, Cultured (PMID 24505050)
- lead nitrate results in decreased positive regulation of superoxide dismutase activity, in Kidney (PMID 23315276)
- puerarin inhibits the reaction [lead nitrate results in decreased positive regulation of superoxide dismutase activity], in Kidney (PMID 23315276)
